Pathway figure: Pathways and proteins involved in trafficking of CoQ6 to and from mitochondria
Paper: New Insights on the Uptake and Trafficking of Coenzyme Q. Michael D. Guile, et al. Antioxidants (Basel). 2023 Jul;12(7). PMC10376127, F4
Possible Homo sapiens genes, matched automatically to the figure's text: VPS39, SEPTIN7, CCL2, ARFIP2, NAA20, SLC38A4, ADCY1, ADCY2, ADCY3, ADCY4, ADCY5, ADCY6, ADCY7, ADCY8, ADCY9, ADCY10, PTPA

Caption: Pathways and proteins involved in trafficking of CoQ6 to and from mitochondria. See text for the description of gene products that are involved in transport of CoQ6 in yeast. The endoplasmic reticulum-mitochondria encounter structure (ERMES) is formed by Mdm10 and Mdm34 at the outer mitochondrial membrane, Mdm12 in the cytosol, and Mmm1 on the ER membrane. Septin filaments are hetero-oligomeric complexes composed of septin subunits, including Cdc10, Cdc3, Cdc12, Cdc11, and sometimes Shs1. PP2A, protein phosphatase 2A. Dashed lines denoted with question marks indicate postulated pathways of CoQ trafficking. Created with Biorender.com (Accessed on 25 May 2023)
